phosphatidylinositol-4-phosphate 3-kinase catalytic subunit type 2 beta
Class: enzyme
Family: Phosphatidylinositol-4-phosphate 3-kinase family; Phosphatidylinositol kinases
Genes: human PIK3C2B; mouse Pik3c2b; rat Pik3c2b

Ligands:
1. PI-103 (inhibitor, inhibition; pIC50 8.0; human; PMID 17601739)
2. torin 2 (inhibitor, inhibition; pIC50 7.6; human; PMID 21322566)